Ubiquitination as an Important Host-Immune Response Strategy in Penaeid Shrimp: Inferences From Other Species
Ubiquitination as an Important Host-Immune Response Strategy in Penaeid Shrimp: Inferences From Other Species. Zhaoxue Zhang, et al. Front Immunol. 2021;12:697397. PMC8191737, F4

The E3 ubiquitin ligase Pellino plays a positive role in shrimp antibacteria response. Pellino acts as a conserved scaffold protein and E3 ubiquitin ligase in the TLR signaling pathway. (1) Pellino promotes the K63-linked ubiquitination of TARF6 (). (2) In addition, Pellino can ubiquitinate MyD88 for degradation to negatively regulate TLR signaling and maintain innate immune homeostasis (). Pellino can also interact with Pelle in shrimp. The expression of Pellino is up-regulated upon pathogens stimulation, and to increase the activity of Dorsal, thus enhancing AMPs expression with V. parahaemolyticus challenge (), in which Dorsal is also involved in defense against gram-positive bacterial in S. paramamosain (). However, the ubiquitinated substrates of Pellino in shrimp (such as whether MyD88 is ubiquitinated) is currently unknown.
